A lipid-related gene of Mus musculus (LIPID MAPS Proteome Database).

EC Number: 3.1.1.3
Catalytic Activity: Triacylglycerol + H(2)O = diacylglycerol + a carboxylate.
Similarity: Belongs to the AB hydrolase superfamily. Lipase family. {ECO:0000305}.
Subcellular Location: Secreted {ECO:0000250 UniProtKB:P07098}.
KEGG pathways: Fat digestion and absorption; Glycerolipid metabolism
GO function: malate dehydrogenase activity (IEA); triglyceride lipase activity (IEA)
GO process: lipid catabolic process (IEA); malate metabolic process (IEA)
GO component: extracellular region (IEA); mitochondrion (IEA)
Domains: Alpha/Beta hydrolase fold; Alpha/beta hydrolase fold-1; Lipase, eukaryotic; Partial AB-hydrolase lipase domain

Name of this entry: Lipf, lipase, gastric (Mus musculus).